Curated chemical-gene interactions, Comparative Toxicogenomics Database (part 17 of 18)
Organism: Homo sapiens

- the compound results in increased reactive oxygen species metabolic process, in Ovary, Cell Line, Tumor (PMID 24287111)
- the compound results in increased reactive oxygen species metabolic process, in Myocytes, Cardiac, Cell Line, Transformed (PMID 39442788)
- [the compound results in increased reactive oxygen species metabolic process] which results in increased abundance of Reactive Oxygen Species, in Myocytes, Cardiac, Cell Line, Transformed, Mitochondria (PMID 39442788)
- [gambogic acid affects the reaction [ABCB1 protein affects the susceptibility to the compound]] which affects reactive oxygen species metabolic process, in MCF-7 Cells (PMID 25824409)
- ginsenoside Rg1 promotes the reaction [[the compound affects reactive oxygen species metabolic process] which results in increased abundance of Reactive Oxygen Species], in Breast, Cell Line, Tumor, Intracellular Space (PMID 34783124)
- ginsenoside Rg1 promotes the reaction [[the compound affects reactive oxygen species metabolic process] which results in increased abundance of Reactive Oxygen Species], in Breast, Epithelial Cells, Cell Line, Intracellular Space (PMID 34783124)
- Glutathione inhibits the reaction [[the compound affects reactive oxygen species metabolic process] which results in increased abundance of Reactive Oxygen Species], in A549 Cells, Intracellular Space (PMID 35478211)
- Glutathione inhibits the reaction [the compound results in increased reactive oxygen species metabolic process], in MCF-7 Cells (PMID 22927544)
- [Pentoxifylline co-treated with the compound] affects reactive oxygen species metabolic process, in MCF-7 Cells (PMID 33775688)
- [[Pentoxifylline co-treated with the compound] affects reactive oxygen species metabolic process] which results in increased abundance of Reactive Oxygen Species, in MCF-7 Cells (PMID 33775688)
- valspodar promotes the reaction [[the compound affects reactive oxygen species metabolic process] which results in increased abundance of Reactive Oxygen Species], in A549 Cells, Intracellular Space (PMID 35478211)
- verlukast promotes the reaction [[the compound affects reactive oxygen species metabolic process] which results in increased abundance of Reactive Oxygen Species], in A549 Cells, Intracellular Space (PMID 35478211)
- the compound affects regulation of cardiac muscle cell contraction, in Pluripotent Stem Cells, Myocytes, Cardiac (PMID 25237062)
- the compound results in increased regulation of cell cycle, in HL-60 Cells (PMID 25452174)
- the compound affects regulation of cell cycle G1/S phase transition, in MCF-7 Cells (PMID 28323900)
- [Paclitaxel results in decreased regulation of cellular response to drug] which results in decreased susceptibility to the compound, in A549 Cells (PMID 32217108)
- 1,2-Dihydroxybenzene-3,5-Disulfonic Acid Disodium Salt inhibits the reaction [the compound affects regulation of cellular response to oxidative stress], in Lung, Epithelial Cells, Cell Line, Tumor (PMID 26607004)
- 1,2-Dihydroxybenzene-3,5-Disulfonic Acid Disodium Salt inhibits the reaction [the compound affects regulation of cellular response to oxidative stress], in Hep G2 Cells (PMID 26607004)
- 1,2-Dihydroxybenzene-3,5-Disulfonic Acid Disodium Salt inhibits the reaction [[the compound affects regulation of cellular response to oxidative stress] which results in decreased abundance of Antioxidants], in Lung, Epithelial Cells, Cell Line, Tumor (PMID 26607004)
- 1,2-Dihydroxybenzene-3,5-Disulfonic Acid Disodium Salt inhibits the reaction [[the compound affects regulation of cellular response to oxidative stress] which results in decreased abundance of Antioxidants], in Hep G2 Cells (PMID 26607004)
- 1,2-Dihydroxybenzene-3,5-Disulfonic Acid Disodium Salt inhibits the reaction [[the compound affects regulation of cellular response to oxidative stress] which results in decreased abundance of Sulfhydryl Compounds], in Lung, Epithelial Cells, Cell Line, Tumor (PMID 26607004)
- 1,2-Dihydroxybenzene-3,5-Disulfonic Acid Disodium Salt inhibits the reaction [[the compound affects regulation of cellular response to oxidative stress] which results in decreased abundance of Sulfhydryl Compounds], in Hep G2 Cells (PMID 26607004)
- the compound affects regulation of cellular response to oxidative stress, in Lung, Epithelial Cells, Cell Line, Tumor (PMID 26607004)
- the compound affects regulation of cellular response to oxidative stress, in Hep G2 Cells (PMID 26607004)
- [the compound affects regulation of cellular response to oxidative stress] which results in decreased abundance of Antioxidants, in Lung, Epithelial Cells, Cell Line, Tumor (PMID 26607004)
- [the compound affects regulation of cellular response to oxidative stress] which results in decreased abundance of Antioxidants, in Hep G2 Cells (PMID 26607004)
- [the compound affects regulation of cellular response to oxidative stress] which results in decreased abundance of Sulfhydryl Compounds, in Lung, Epithelial Cells, Cell Line, Tumor (PMID 26607004)
- [the compound affects regulation of cellular response to oxidative stress] which results in decreased abundance of Sulfhydryl Compounds, in Hep G2 Cells (PMID 26607004)
- [3-amino-6-(4-(methylsulfonyl)phenyl)-N-phenylpyrazine-2-carboxamide co-treated with the compound] results in decreased regulation of chromosome segregation, in Precursor Cells, B-Lymphoid, Cell Line, Tumor (PMID 34519926)
- [prexasertib co-treated with the compound] results in decreased regulation of chromosome segregation, in Precursor Cells, T-Lymphoid, Cell Line, Tumor (PMID 34519926)
- [prexasertib co-treated with the compound] results in decreased regulation of chromosome segregation, in Precursor Cells, B-Lymphoid, Cell Line, Tumor (PMID 34519926)
- the compound affects regulation of cytosolic calcium ion concentration, in Ovary, Cell Line, Tumor (PMID 24287111)
- [the compound results in decreased response to doxorubicin] which results in increased regulation of MAPK cascade, in Intestine, Large, Cell Line, Tumor (PMID 31563593)
- the compound affects regulation of mitochondrial DNA replication, in Myocytes, Cardiac, Cell Line (PMID 26781513)
- PPARGC1A affects the reaction [the compound affects regulation of mitochondrial DNA replication], in Myocytes, Cardiac, Cell Line (PMID 26781513)
- 3-(2,4-dichloro-5-methoxyphenyl)-2-sulfanyl-4(3H)-quinazolinone inhibits the reaction [the compound affects regulation of mitochondrial membrane potential], in Heart Ventricles, Myocytes, Cardiac, Cell Line (PMID 29729358)
- BAG2 protein inhibits the reaction [the compound affects regulation of mitochondrial membrane potential], in Myocytes, Cardiac, Cell Line, Transformed, Mitochondria (PMID 39442788)
- the compound affects regulation of mitochondrial membrane potential, in Myocytes, Cardiac, Cell Line (PMID 28456571)
- the compound affects regulation of mitochondrial membrane potential, in Ovary, Cell Line, Tumor (PMID 24287111)
- the compound affects regulation of mitochondrial membrane potential, in Lung, Cell Line (PMID 29141199)
- the compound affects regulation of mitochondrial membrane potential, in Myocytes, Cardiac, Stem Cells, Cells, Cultured (PMID 29397400)
- the compound affects regulation of mitochondrial membrane potential, in Heart Ventricles, Myocytes, Cardiac, Cell Line (PMID 29729358)
- the compound affects regulation of mitochondrial membrane potential, in Liver, Cell Line, Tumor (PMID 29549912)
- the compound affects regulation of mitochondrial membrane potential, in Stomach, Cell Line, Tumor, Mitochondrial Membranes (PMID 30840857)
- the compound affects regulation of mitochondrial membrane potential, in Thyroid Gland, Cell Line, Tumor, Mitochondria (PMID 33331091)
- the compound affects regulation of mitochondrial membrane potential, in Breast, Cell Line, Tumor, Mitochondria (PMID 34783124)
- the compound affects regulation of mitochondrial membrane potential, in Myocytes, Cardiac, Cell Line, Mitochondria (PMID 37062353)
- the compound affects regulation of mitochondrial membrane potential, in Myocytes, Cardiac, Cell Line, Transformed, Mitochondria (PMID 39442788)
- the compound promotes the reaction [ginsenoside Rg1 affects regulation of mitochondrial membrane potential], in Breast, Cell Line, Tumor, Mitochondria (PMID 34783124)
- Erythropoietin inhibits the reaction [the compound affects regulation of mitochondrial membrane potential], in Myocytes, Cardiac, Cell Line (PMID 28456571)
- GCLC protein inhibits the reaction [the compound results in decreased regulation of mitochondrial membrane potential], in Liver, Cell Line, Tumor (PMID 29549912)
- ginsenoside Rg1 promotes the reaction [the compound affects regulation of mitochondrial membrane potential], in Breast, Cell Line, Tumor, Mitochondria (PMID 34783124)
- MitoTEMPO inhibits the reaction [the compound affects regulation of mitochondrial membrane potential], in Heart Ventricles, Myocytes, Cardiac, Cell Line (PMID 29729358)
- [Quercetin results in increased susceptibility to the compound] which affects regulation of mitochondrial membrane potential, in K562 Cells (PMID 25339540)
- SIRT1 protein affects the reaction [the compound affects regulation of mitochondrial membrane potential], in Myocytes, Cardiac, Cell Line (PMID 28456571)
- SIRT1 protein affects the reaction [Erythropoietin inhibits the reaction [the compound affects regulation of mitochondrial membrane potential]], in Myocytes, Cardiac, Cell Line (PMID 28456571)
- Vitamin K 3 analog inhibits the reaction [the compound affects regulation of mitochondrial membrane potential], in Lung, Cell Line (PMID 29141199)
- [3-amino-6-(4-(methylsulfonyl)phenyl)-N-phenylpyrazine-2-carboxamide co-treated with the compound] results in decreased regulation of mitotic spindle assembly, in Precursor Cells, B-Lymphoid, Cell Line, Tumor (PMID 34519926)
- [prexasertib co-treated with the compound] results in decreased regulation of mitotic spindle assembly, in Precursor Cells, B-Lymphoid, Cell Line, Tumor (PMID 34519926)
- [prexasertib co-treated with the compound] results in decreased regulation of mitotic spindle assembly, in Precursor Cells, T-Lymphoid, Cell Line, Tumor (PMID 34519926)
- Deferoxamine inhibits the reaction [the compound results in increased release of cytochrome c from mitochondria], in HCT116 Cells, Mitochondria (PMID 34126102)
- the compound results in increased release of cytochrome c from mitochondria, in Stomach, Cell Line, Tumor (PMID 31843629)
- the compound results in increased release of cytochrome c from mitochondria, in HCT116 Cells, Mitochondria (PMID 34126102)
- [3-keto-N-aminoethylaminoethylcaproyldihydrocinnamoyl cyclopamine results in increased response to antineoplastic agent] which results in increased susceptibility to the compound, in Precursor Cells, B-Lymphoid, Cell Line, Tumor (PMID 21625222)
- [5-oxo-hexahydroquinoline analog results in increased response to antineoplastic agent] which results in increased susceptibility to the compound, in Uterus, Cell Line, Tumor (PMID 30391378)
- [ammonium 2,3,3,3-tetrafluoro-2-(heptafluoropropoxy)-propanoate results in increased response to antineoplastic agent] which results in increased susceptibility to the compound, in Ovary, Cell Line, Tumor (PMID 32212926)
- [Chlorpromazine results in increased response to antineoplastic agent] which results in increased susceptibility to the compound, in Mammary Glands, Human, Cell Line, Tumor (PMID 30703373)
- [[Cisplatin co-treated with Paclitaxel] results in decreased response to antineoplastic agent] which results in decreased susceptibility to the compound, in Ovary, Cell Line, Tumor (PMID 20705681)
- the compound results in decreased response to antineoplastic agent, in HL-60 Cells (PMID 27736728)
- the compound results in decreased response to antineoplastic agent, in Mammary Glands, Human, Cell Line, Tumor (PMID 30703373)
- the compound results in decreased response to antineoplastic agent, in Bone and Bones, Cell Line, Tumor (PMID 30974157)
- [the compound results in decreased response to antineoplastic agent] which results in decreased susceptibility to Cisplatin, in HL-60 Cells (PMID 27736728)
- [the compound results in decreased response to antineoplastic agent] which results in decreased susceptibility to Cytarabine, in HL-60 Cells (PMID 27736728)
- [the compound results in decreased response to antineoplastic agent] which results in decreased susceptibility to Daunorubicin, in HL-60 Cells (PMID 27736728)
- [the compound results in decreased response to antineoplastic agent] which results in decreased susceptibility to the compound, in HL-60 Cells (PMID 27736728)
- [the compound results in decreased response to antineoplastic agent] which results in decreased susceptibility to the compound, in Mammary Glands, Human, Cell Line, Tumor (PMID 30703373)
- [the compound results in decreased response to antineoplastic agent] which results in decreased susceptibility to the compound, in Bone and Bones, Cell Line, Tumor (PMID 30974157)
- [[the compound results in decreased response to antineoplastic agent] which results in decreased susceptibility to the compound] which results in increased expression of POU5F1 protein, in Mammary Glands, Human, Cell Line, Tumor (PMID 30703373)
- [[the compound results in decreased response to antineoplastic agent] which results in decreased susceptibility to the compound] which results in increased expression of YAP1 protein, in Mammary Glands, Human, Cell Line, Tumor (PMID 30703373)
- [the compound results in decreased response to antineoplastic agent] which results in decreased susceptibility to Etoposide, in HL-60 Cells (PMID 27736728)
- [the compound results in decreased response to antineoplastic agent] which results in decreased susceptibility to Vincristine, in HL-60 Cells (PMID 27736728)
- [geraniol results in increased response to antineoplastic agent] which results in increased susceptibility to the compound, in PC-3 Cells (PMID 21371438)
- [Melphalan results in decreased response to antineoplastic agent] which results in decreased susceptibility to the compound, in Myeloid Progenitor Cells, Cell Line, Tumor (PMID 25351371)
- [Methotrexate results in decreased response to antineoplastic agent] which results in decreased susceptibility to the compound, in MCF-7 Cells (PMID 24736981)
- [Methotrexate results in decreased response to antineoplastic agent] which results in decreased susceptibility to the compound, in Bone and Bones, Osteocytes, Cell Line, Tumor (PMID 25078587)
- [N-(oxo-5,6-dihydrophenanthridin-2-yl)-N,N-dimethylacetamide hydrochloride results in increased response to antineoplastic agent] which results in increased susceptibility to the compound, in HeLa Cells (PMID 22293659)
- [Paclitaxel results in decreased response to antineoplastic agent] which results in decreased susceptibility to the compound, in Mammary Glands, Human, Cell Line, Tumor (PMID 27664577)
- [Paclitaxel results in decreased response to antineoplastic agent] which results in decreased susceptibility to the compound, in Ovary, Cell Line, Tumor (PMID 29618387)
- the compound results in decreased response to arsenic-containing substance, in HL-60 Cells (PMID 27736728)
- [the compound results in decreased response to arsenic-containing substance] promotes the reaction [Arsenic Trioxide results in increased expression of ABCC1 mRNA], in HL-60 Cells (PMID 27736728)
- [the compound results in decreased response to arsenic-containing substance] promotes the reaction [Arsenic Trioxide results in increased expression of ABCC1 protein], in HL-60 Cells (PMID 27736728)
- [the compound results in decreased response to arsenic-containing substance] promotes the reaction [Arsenic Trioxide results in increased expression of ABCC2 mRNA], in HL-60 Cells (PMID 27736728)
- [the compound results in decreased response to arsenic-containing substance] promotes the reaction [Arsenic Trioxide results in increased expression of ABCC2 protein], in HL-60 Cells (PMID 27736728)
- [the compound results in decreased response to arsenic-containing substance] promotes the reaction [Arsenic Trioxide results in increased expression of GET3 mRNA], in HL-60 Cells (PMID 27736728)
- [the compound results in decreased response to arsenic-containing substance] promotes the reaction [Arsenic Trioxide results in increased expression of GET3 protein], in HL-60 Cells (PMID 27736728)
- [the compound results in decreased response to arsenic-containing substance] which results in decreased susceptibility to Arsenic Trioxide, in HL-60 Cells (PMID 27736728)
- [the compound results in decreased response to arsenic-containing substance] which results in increased expression of ABCC1 mRNA, in HL-60 Cells (PMID 27736728)
- [the compound results in decreased response to arsenic-containing substance] which results in increased expression of ABCC1 protein, in HL-60 Cells (PMID 27736728)
- [the compound results in decreased response to arsenic-containing substance] which results in increased expression of ABCC2 mRNA, in HL-60 Cells (PMID 27736728)
- [the compound results in decreased response to arsenic-containing substance] which results in increased expression of ABCC2 protein, in HL-60 Cells (PMID 27736728)
- [the compound results in decreased response to arsenic-containing substance] which results in increased expression of GET3 mRNA, in HL-60 Cells (PMID 27736728)
- [the compound results in decreased response to arsenic-containing substance] which results in increased expression of GET3 protein, in HL-60 Cells (PMID 27736728)
- [Cisplatin results in decreased response to cisplatin] which results in decreased susceptibility to the compound, in Intestine, Large, Cell Line, Tumor (PMID 31563593)
- the compound results in decreased response to doxorubicin, in Intestine, Large, Cell Line, Tumor (PMID 31563593)
- the compound results in decreased response to doxorubicin, in Stomach, Cell Line, Tumor (PMID 31563593)
- the compound results in decreased response to doxorubicin, in Bone and Bones, Cell Line, Tumor (PMID 34524571)
- the compound results in decreased response to doxorubicin, in Urinary Bladder, Cell Line, Tumor (PMID 35213076)
- [the compound results in decreased response to doxorubicin] inhibits the reaction [the compound results in increased activity of CASP3 protein], in Intestine, Large, Cell Line, Tumor (PMID 31563593)
- [the compound results in decreased response to doxorubicin] inhibits the reaction [the compound results in increased phosphorylation of MAPK1 protein], in Intestine, Large, Cell Line, Tumor (PMID 31563593)
- [the compound results in decreased response to doxorubicin] inhibits the reaction [the compound results in increased phosphorylation of MAPK3 protein], in Intestine, Large, Cell Line, Tumor (PMID 31563593)
- [the compound results in decreased response to doxorubicin] promotes the reaction [HDAC6 protein binds to and results in increased stability of ESRRA protein], in Bone and Bones, Cell Line, Tumor (PMID 34524571)
- [the compound results in decreased response to doxorubicin] which results in decreased phosphorylation of MAPK1 protein, in Intestine, Large, Cell Line, Tumor (PMID 31563593)
- [the compound results in decreased response to doxorubicin] which results in decreased phosphorylation of MAPK3 protein, in Intestine, Large, Cell Line, Tumor (PMID 31563593)
- [the compound results in decreased response to doxorubicin] which results in decreased susceptibility to Cisplatin, in Intestine, Large, Cell Line, Tumor (PMID 31563593)
- [the compound results in decreased response to doxorubicin] which results in decreased susceptibility to Etoposide, in Intestine, Large, Cell Line, Tumor (PMID 31563593)
- [the compound results in decreased response to doxorubicin] which results in decreased susceptibility to Fluorouracil, in Intestine, Large, Cell Line, Tumor (PMID 31563593)
- [the compound results in decreased response to doxorubicin] which results in decreased susceptibility to Mitomycin, in Intestine, Large, Cell Line, Tumor (PMID 31563593)
- [the compound results in decreased response to doxorubicin] which results in decreased susceptibility to pirarubicin, in Intestine, Large, Cell Line, Tumor (PMID 31563593)
- [the compound results in decreased response to doxorubicin] which results in increased abundance of Glutathione, in Intestine, Large, Cell Line, Tumor (PMID 31563593)
- [the compound results in decreased response to doxorubicin] which results in increased expression of AKR1B10 mRNA, in Intestine, Large, Cell Line, Tumor (PMID 31563593)
- [the compound results in decreased response to doxorubicin] which results in increased expression of AKR1B10 protein, in Intestine, Large, Cell Line, Tumor (PMID 31563593)
- [the compound results in decreased response to doxorubicin] which results in increased expression of AKR1C3 mRNA, in Intestine, Large, Cell Line, Tumor (PMID 31563593)
- [the compound results in decreased response to doxorubicin] which results in increased expression of AKR1C3 protein, in Intestine, Large, Cell Line, Tumor (PMID 31563593)
- [the compound results in decreased response to doxorubicin] which results in increased expression of AURKB protein, in Urinary Bladder, Cell Line, Tumor (PMID 35213076)
- [the compound results in decreased response to doxorubicin] which results in increased expression of ESRRA protein, in Bone and Bones, Cell Line, Tumor (PMID 34524571)
- [the compound results in decreased response to doxorubicin] which results in increased expression of HDAC6 mRNA, in Bone and Bones, Cell Line, Tumor (PMID 34524571)
- [the compound results in decreased response to doxorubicin] which results in increased expression of HDAC6 protein, in Bone and Bones, Cell Line, Tumor (PMID 34524571)
- [the compound results in decreased response to doxorubicin] which results in increased expression of MDM2 mRNA, in Urinary Bladder, Cell Line, Tumor (PMID 35213076)
- [the compound results in decreased response to doxorubicin] which results in increased expression of MDM2 protein, in Urinary Bladder, Cell Line, Tumor (PMID 35213076)
- [the compound results in decreased response to doxorubicin] which results in increased expression of PVT1 mRNA, in Urinary Bladder, Cell Line, Tumor (PMID 35213076)
- MDM2 protein promotes the reaction [PVT1 mRNA promotes the reaction [[the compound results in decreased response to doxorubicin] which results in increased expression of AURKB protein]], in Urinary Bladder, Cell Line, Tumor (PMID 35213076)
- PVT1 protein promotes the reaction [the compound results in decreased response to doxorubicin], in Urinary Bladder, Cell Line, Tumor (PMID 35213076)
- PVT1 protein promotes the reaction [[the compound results in decreased response to doxorubicin] which results in increased expression of AURKB protein], in Urinary Bladder, Cell Line, Tumor (PMID 35213076)
- PVT1 protein promotes the reaction [[the compound results in decreased response to doxorubicin] which results in increased expression of MDM2 mRNA], in Urinary Bladder, Cell Line, Tumor (PMID 35213076)
- ricolinostat inhibits the reaction [[the compound results in decreased response to doxorubicin] which results in increased expression of ESRRA protein], in Bone and Bones, Cell Line, Tumor (PMID 34524571)
- the compound results in increased response to oxidative stress, in Brain, Cell Line, Tumor (PMID 17542780)
- Morphine inhibits the reaction [the compound results in increased response to oxidative stress], in Brain, Cell Line, Tumor (PMID 17542780)
- the compound results in increased response to xenobiotic stimulus, in Mammary Glands, Human, Cell Line, Tumor (PMID 30703373)
- [the compound results in increased response to xenobiotic stimulus] which results in increased susceptibility to Chlorpromazine, in Mammary Glands, Human, Cell Line, Tumor (PMID 30703373)
- [guajadial results in increased response to xenobiotic stimulus] which results in increased susceptibility to the compound, in MCF-7 Cells (PMID 30929998)
- [ricolinostat results in increased response to xenobiotic stimulus] which results in increased susceptibility to the compound, in Bone and Bones, Cell Line, Tumor, Heterografts (PMID 34524571)
- [XCT790 results in increased response to xenobiotic stimulus] which results in increased susceptibility to the compound, in Bone and Bones, Cell Line, Tumor, Heterografts (PMID 34524571)
- the compound results in increased RNA methylation, in Myocytes, Cardiac, Hybrid Cells (PMID 34648132)
- [the compound results in increased RNA methylation] which results in increased methylation of Adenosine, in Myocytes, Cardiac, Hybrid Cells (PMID 34648132)
- METTL14 protein promotes the reaction [the compound results in increased RNA methylation], in Myocytes, Cardiac, Hybrid Cells (PMID 34648132)
- METTL14 protein promotes the reaction [[the compound results in increased RNA methylation] which results in increased methylation of Adenosine], in Myocytes, Cardiac, Hybrid Cells (PMID 34648132)
- the compound results in increased superoxide anion generation, in Myocytes, Cardiac, Cell Line, Mitochondria (PMID 28456571)
- Erythropoietin inhibits the reaction [the compound results in increased superoxide anion generation], in Myocytes, Cardiac, Cell Line, Mitochondria (PMID 28456571)
- SIRT1 protein affects the reaction [the compound results in increased superoxide anion generation], in Myocytes, Cardiac, Cell Line, Mitochondria (PMID 28456571)
- SIRT1 protein affects the reaction [Erythropoietin inhibits the reaction [the compound results in increased superoxide anion generation]], in Myocytes, Cardiac, Cell Line, Mitochondria (PMID 28456571)
- cibinetide inhibits the reaction [the compound results in decreased superoxide dismutase activity], in Hep G2 Cells (PMID 32335150)
- cibinetide inhibits the reaction [the compound results in decreased superoxide dismutase activity], in Gingiva, Fibroblasts, Cell Line (PMID 32335150)
- the compound results in decreased superoxide dismutase activity, in Hep G2 Cells (PMID 32335150)
- the compound results in decreased superoxide dismutase activity, in Gingiva, Fibroblasts, Cell Line (PMID 32335150)
- the compound results in decreased superoxide dismutase activity, in Thyroid Gland, Cell Line, Tumor (PMID 33331091)
- CYP3A4 protein promotes the reaction [[the compound co-treated with Aflatoxin B1] results in increased tight junction disassembly], in Colon, Epithelial Cells, Cell Line, Tumor (PMID 36100150)
- [the compound co-treated with Aflatoxin B1] results in increased tight junction disassembly, in Colon, Epithelial Cells, Cell Line, Tumor (PMID 36100150)
- 2-chloro-5-nitrobenzanilide inhibits the reaction [the compound results in decreased wound healing, spreading of cells], in Stomach, Cell Line, Tumor (PMID 22992727)
- [Bortezomib co-treated with the compound] results in decreased wound healing, spreading of cells, in Breast, Cell Line, Tumor (PMID 33775688)
- [Bortezomib co-treated with the compound] results in decreased wound healing, spreading of cells, in MCF-7 Cells (PMID 33775688)
- [the compound co-treated with Melatonin] results in decreased wound healing, spreading of cells, in Caco-2 Cells (PMID 33507000)
- [the compound co-treated with tanshinone] results in decreased wound healing, spreading of cells, in MCF-7 Cells (PMID 32886829)
- the compound results in decreased wound healing, spreading of cells, in Stomach, Cell Line, Tumor (PMID 22992727)
- the compound results in decreased wound healing, spreading of cells, in Kidney, Cell Line, Tumor (PMID 26519223)
- the compound results in decreased wound healing, spreading of cells, in MCF-7 Cells (PMID 31207345, 33775688)
- the compound results in decreased wound healing, spreading of cells, in Breast, Cell Line, Tumor (PMID 33775688)
- the compound results in decreased wound healing, spreading of cells, in Caco-2 Cells (PMID 33507000)
- [Oleanolic Acid results in increased susceptibility to the compound] which affects wound healing, spreading of cells, in Pancreas, Cell Line, Tumor (PMID 37345903)
- [Pentoxifylline co-treated with the compound] results in decreased wound healing, spreading of cells, in Breast, Cell Line, Tumor (PMID 33775688)
- [Pentoxifylline co-treated with the compound] results in decreased wound healing, spreading of cells, in MCF-7 Cells (PMID 33775688)
- WAY-262611 inhibits the reaction [[the compound co-treated with tanshinone] results in decreased wound healing, spreading of cells], in MCF-7 Cells (PMID 32886829)
- [piperlongumine results in decreased xenobiotic catabolic process] which results in decreased metabolism of the compound, in Liver, Cytosol (PMID 30611789)
- [[methoxy poly(ethylene glycol-co-epsilon-caprolactone) co-treated with tocophersolan co-treated with Resveratrol] results in decreased xenobiotic detoxification by transmembrane export across the plasma membrane] which results in decreased export of the compound, in MCF-7 Cells (PMID 25392124)
- [4'-methoxy-1-naphthylfenoterol results in decreased xenobiotic export from cell] which results in decreased export of the compound, in Pancreas, Cell Line, Tumor (PMID 27423937)
- [4'-methoxy-1-naphthylfenoterol results in decreased xenobiotic export from cell] which results in decreased export of the compound, in Mammary Glands, Human, Cell Line, Tumor (PMID 27423937)
- [verlukast results in decreased xenobiotic export from cell] which results in decreased export of the compound, in Kidney Tubules, Epithelial Cells, Cell Line (PMID 25841332)
- [[[TF protein binds to Polylactic Acid-Polyglycolic Acid Copolymer] which co-treated with Poloxamer] results in increased xenobiotic metabolic process] which results in increased uptake of and results in increased susceptibility to the compound, in Cell Line, Tumor (PMID 33984456)

Compound: Doxorubicin (MeSH D004317)
